TAF3
Organism: Homo sapiens
Identifier: Q5VWG9
Protein name: Transcription initiation factor TFIID subunit 3

Regulation collected from pathway and interaction resources:
1. Binding partners, no direction known: TAF10 [HINT, HPRD; PMID 11438666, 15870280, 23292512, 30442764, 33795473, 33958484, 33961781, 36201575, 38127763]; TBP [BioGRID, HINT; PMID 21884934, 19240132, 35271311]

Intercellular roles and location: intracellular